A logical model (Homo sapiens)

Compartments: Malaria (size 1)

Species
- ICAM1: symbol qual_ICAM1; KEGG hsa:3383; GeneID 3383; OMIM:147840; Ensembl ENSG00000090339; UniProt P05362 ICAM1; hgnc HGNC:5344. Original Kegg Entry Description for “ICAM1, BB2, CD54, P3.58”: intercellular adhesion molecule 1
- HGF: symbol qual_HGF; KEGG hsa:3082; GeneID 3082; OMIM:142409; Ensembl ENSG00000019991; UniProt P14210 HGF; hgnc HGNC:4893. Original Kegg Entry Description for “HGF, DFNB39, F-TCF, HGFB, HPTA, SF”: hepatocyte growth factor (hepapoietin A; scatter factor)
- SDC: symbol qual_SDC; KEGG hsa:6382; KEGG hsa:6383; KEGG hsa:6385; KEGG hsa:9672; GeneID 6382; GeneID 6383; GeneID 6385; GeneID 9672. Original Kegg Entry Description for “SDC1, CD138, SDC, SYND1, syndecan”: syndecan 1 Description for “SDC2, CD362, HSPG, HSPG1, SYND2”: syndecan 2 Description for “SDC4, MGC22217, SYND4”: syndecan 4 Description for “SDC3, SDCN, SYND3”: syndecan 3
- LRP1: symbol qual_LRP1; KEGG hsa:4035; GeneID 4035; OMIM:107770; Ensembl ENSG00000123384; UniProt Q07954 LRP1; UniProt Q59FG2; hgnc HGNC:6692. Original Kegg Entry Description for “LRP1, A2MR, APOER, APR, CD91, FLJ16451, IGFBP3R, LRP, MGC88725, TGFBR5”: low density lipoprotein receptor-related protein 1
- CD81: symbol qual_CD81; KEGG hsa:975; GeneID 975; OMIM:186845; Ensembl ENSG00000110651; UniProt P60033 CD81; hgnc HGNC:1701. Original Kegg Entry Description for “CD81, CVID6, S5.7, TAPA1, TSPAN28”: CD81 molecule
- MET: symbol qual_MET; KEGG hsa:4233; GeneID 4233; OMIM:164860; Ensembl ENSG00000105976; UniProt P08581 MET; UniProt A1L467 MET; hgnc HGNC:7029; EC 2.7.10.1. Original Kegg Entry Description for “MET, AUTS9, HGFR, RCCP2, c-Met”: met proto-oncogene (hepatocyte growth factor receptor) (EC:2.7.10.1)
- DARC: symbol qual_DARC; KEGG hsa:2532; GeneID 2532; OMIM:613665; Ensembl ENSG00000213088; UniProt Q16570 ACKR1; UniProt Q4VBN9; UniProt Q5Y7A1; UniProt Q5Y7A2. Original Kegg Entry Description for “DARC, CCBP1, CD234, Dfy, FY, GPD, GpFy, WBCQ1”: Duffy blood group, chemokine receptor
- GYP: symbol qual_GYP; KEGG hsa:2993; KEGG hsa:2994; GeneID 2993; GeneID 2994; OMIM:111300; OMIM:111740; Ensembl ENSG00000170180; Ensembl ENSG00000250361. Original Kegg Entry Description for “GYPA, CD235a, GPA, GPErik, GPSAT, GpMiIII, HGpMiIII, HGpMiV, HGpMiX, HGpMiXI, HGpSta(C), MN, MNS, PAS-2”: glycophorin A (MNS blood group) Description for “GYPB, CD235b, GPB, GPB.NY, GYPHe.NY, HGpMiVI, MNS, PAS-3, SS”: glycophorin B (MNS blood group)
- GYPC: symbol qual_GYPC; KEGG hsa:2995; GeneID 2995; OMIM:110750; Ensembl ENSG00000136732; UniProt P04921 GYPC; hgnc HGNC:4704. Original Kegg Entry Description for “GYPC, CD236, CD236R, GE, GPC, GPD, GYPD, MGC117309, MGC126191, MGC126192, PAS-2, PAS-2'”: glycophorin C (Gerbich blood group)
- VCAM1: symbol qual_VCAM1; KEGG hsa:7412; GeneID 7412; OMIM:192225; Ensembl ENSG00000162692; UniProt P19320 VCAM1; UniProt B4DKS4 VCAM1; UniProt E9PDD1 VCAM1; hgnc HGNC:12663. Original Kegg Entry Description for “VCAM1, CD106, DKFZp779G2333, INCAM-100, MGC99561”: vascular cell adhesion molecule 1
- CD36: symbol qual_CD36; KEGG hsa:948; GeneID 948; OMIM:173510; Ensembl ENSG00000135218; UniProt P16671 CD36; UniProt A4D1B1; hgnc HGNC:1663. Original Kegg Entry Description for “CD36, BDPLT10, CHDS7, FAT, GP3B, GP4, GPIV, PASIV, SCARB3”: CD36 molecule (thrombospondin receptor)
- PECAM1: symbol qual_PECAM1; KEGG hsa:5175; GeneID 5175; OMIM:173445; UniProt P16284 PECAM1; hgnc HGNC:8823. Original Kegg Entry Description for “PECAM1, CD31, FLJ34100, FLJ58394, PECAM-1”: platelet/endothelial cell adhesion molecule
- HBA2: symbol qual_HBA2; KEGG hsa:3039; KEGG hsa:3040; KEGG hsa:3043; KEGG hsa:3045; GeneID 3039; GeneID 3040; GeneID 3043; GeneID 3045. Original Kegg Entry Description for “HBA1, CD31, HBH, MGC126895, MGC126897”: hemoglobin, alpha 1 Description for “HBA2, HBH”: hemoglobin, alpha 2 Description for “HBB, CD113t-C, beta-globin”: hemoglobin, beta Description for “HBD”: hemoglobin, delta
- TLR9: symbol qual_TLR9; KEGG hsa:54106; GeneID 54106; OMIM:605474; Ensembl ENSG00000239732; UniProt Q9NR96 TLR9; UniProt C3W5P5; UniProt D1CS56 TLR9; hgnc HGNC:15633. Original Kegg Entry Description for “TLR9, CD289”: toll-like receptor 9
- TLR: symbol qual_TLR; KEGG hsa:7097; KEGG hsa:7099; GeneID 7097; GeneID 7099; OMIM:603028; OMIM:603030; Ensembl ENSG00000136869; UniProt O60603 TLR2. Original Kegg Entry Description for “TLR2, CD282, TIL4”: toll-like receptor 2 Description for “TLR4, ARMD10, CD284, TOLL, hToll”: toll-like receptor 4
- MYD88: symbol qual_MYD88; KEGG hsa:4615; GeneID 4615; OMIM:602170; Ensembl ENSG00000172936; UniProt Q99836 MYD88; UniProt B4DQ60 MYD88; UniProt B4DQ72 MYD88; hgnc HGNC:7562. Original Kegg Entry Description for “MYD88, MYD88D”: myeloid differentiation primary response gene (88)
- IL10: symbol qual_IL10; KEGG hsa:3586; GeneID 3586; OMIM:124092; Ensembl ENSG00000136634; UniProt P22301 IL10; UniProt Q6FGW4; hgnc HGNC:5962. Original Kegg Entry Description for “IL10, CSIF, IL-10, IL10A, MGC126450, MGC126451, TGIF”: interleukin 10
- IFNG: symbol qual_IFNG; KEGG hsa:3458; GeneID 3458; OMIM:147570; Ensembl ENSG00000111537; UniProt P01579 IFNG; hgnc HGNC:5438. Original Kegg Entry Description for “IFNG, IFG, IFI”: interferon, gamma
- IL6: symbol qual_IL6; KEGG hsa:3569; GeneID 3569; OMIM:147620; Ensembl ENSG00000136244; UniProt P05231 IL6; UniProt B4DVM1; UniProt Q75MH2; hgnc HGNC:6018. Original Kegg Entry Description for “IL6, BSF2, HGF, HSF, IFNB2, IL-6”: interleukin 6 (interferon, beta 2)
- CCL2: symbol qual_CCL2; KEGG hsa:6347; GeneID 6347; OMIM:158105; Ensembl ENSG00000108691; UniProt P13500 CCL2; hgnc HGNC:10618. Original Kegg Entry Description for “CCL2, GDCF-2, HC11, HSMCR30, MCAF, MCP-1, MCP1, MGC9434, SCYA2, SMC-CF”: chemokine (C-C motif) ligand 2
- TNF: symbol qual_TNF; KEGG hsa:7124; GeneID 7124; OMIM:191160; Ensembl ENSG00000232810; UniProt P01375 TNF; UniProt C1K3N5; UniProt Q5STB3; hgnc HGNC:11892. Original Kegg Entry Description for “TNF, DIF, TNF-alpha, TNFA, TNFSF2”: tumor necrosis factor
- IL12A: symbol qual_IL12A; KEGG hsa:3592; GeneID 3592; OMIM:161560; Ensembl ENSG00000168811; UniProt P29459 IL12A; UniProt O60595; hgnc HGNC:5969. Original Kegg Entry Description for “IL12A, CLMF, IL-12A, NFSK, NKSF1, P35”: interleukin 12A (natural killer cell stimulatory factor 1, cytotoxic lymphocyte maturation factor 1, p35)
- IL18: symbol qual_IL18; KEGG hsa:3606; GeneID 3606; OMIM:600953; Ensembl ENSG00000150782; UniProt Q14116 IL18; UniProt Q6WWJ7 IL18; hgnc HGNC:5986. Original Kegg Entry Description for “IL18, IGIF, IL-18, IL-1g, IL1F4, MGC12320”: interleukin 18 (interferon-gamma-inducing factor)
- NO: symbol qual_NO; KEGG C00533; CHEBI:16480. Original Kegg Entry Nitrogen monoxide All given names: Nitric oxide NO Nitrogen monoxide Formula: NO
- CR1: symbol qual_CR1; KEGG hsa:1378; GeneID 1378; OMIM:120620; Ensembl ENSG00000203710; UniProt P17927 CR1; UniProt E9PDY4; hgnc HGNC:2334. Original Kegg Entry Description for “CR1, C3BR, C4BR, CD35, KN”: complement component (3b/4b) receptor 1 (Knops blood group)
- Chondroitin 4-sulfate: symbol qual_Chondroitin_4sulfate; KEGG C00634; CHEBI:18250. Original Kegg Entry Chondroitin 4'-sulfate All given names: Chondroitin 4-sulfate Chondroitin sulfate A Chondroitin 4'-sulfate Formula: (C14H21NO14S)n
- ITG: symbol qual_ITG; KEGG hsa:3683; KEGG hsa:3689; GeneID 3683; GeneID 3689; OMIM:153370; OMIM:600065; Ensembl ENSG00000005844; Ensembl ENSG00000160255. Original Kegg Entry Description for “ITGAL, CD11A, LFA-1, LFA1A”: integrin, alpha L (antigen CD11A (p180), lymphocyte function-associated antigen 1; alpha polypeptide) Description for “ITGB2, CD18, LAD, LCAMB, LFA-1, MAC-1, MF17, MFI7”: integrin, beta 2 (complement component 3 receptor 3 and 4 subunit)
- Toll-like receptor signaling pathway: symbol qual_Tolllike_receptor_signaling_pathway; KEGG hsa04620. Original Kegg Entry Toll-like receptor signaling pathway - Homo sapiens (human)
- CD40LG: symbol qual_CD40LG; KEGG hsa:959; GeneID 959; OMIM:300386; Ensembl ENSG00000102245; UniProt P29965 CD40LG; hgnc HGNC:11935. Original Kegg Entry Description for “CD40LG, CD154, CD40L, HIGM1, IGM, IMD3, T-BAM, TNFSF5, TRAP, gp39, hCD40L”: CD40 ligand
- CD40: symbol qual_CD40; KEGG hsa:958; GeneID 958; OMIM:109535; Ensembl ENSG00000101017; UniProt P25942 CD40; hgnc HGNC:11919. Original Kegg Entry Description for “CD40, Bp50, CDW40, MGC9013, TNFRSF5, p50”: CD40 molecule, TNF receptor superfamily member 5
- Complement and coagulation cascades: symbol qual_Complement_and_coagulation_cascades; KEGG hsa04610. Original Kegg Entry Complement and coagulation cascades - Homo sapiens (human)
- COMP: symbol qual_COMP; KEGG hsa:1311; KEGG hsa:7057; KEGG hsa:7058; KEGG hsa:7059; KEGG hsa:7060; GeneID 1311; GeneID 7057; GeneID 7058. Original Kegg Entry Description for “COMP, EDM1, EPD1, MED, MGC131819, MGC149768, PSACH, THBS5”: cartilage oligomeric matrix protein Description for “THBS1, THBS, THBS-1, TSP, TSP-1, TSP1”: thrombospondin 1 Description for “THBS2, TSP2”: thrombospondin 2 Description for “THBS3, MGC119564, MGC119565, TSP3”: thrombospondin 3 Description for “THBS4, TSP4”: thrombospondin 4
- SELE: symbol qual_SELE; KEGG hsa:6401; GeneID 6401; OMIM:131210; Ensembl ENSG00000007908; UniProt P16581 SELE; hgnc HGNC:10718. Original Kegg Entry Description for “SELE, CD62E, ELAM, ELAM1, ESEL, LECAM2”: selectin E
- Hyaluronate: symbol qual_Hyaluronate; KEGG G10505. Original Kegg Entry Hyaluronate All given names: Hyaluronic acid Hyaluronate
- TGFB: symbol qual_TGFB; KEGG hsa:7040; KEGG hsa:7042; KEGG hsa:7043; GeneID 7040; GeneID 7042; GeneID 7043; OMIM:190180; OMIM:190220. Original Kegg Entry Description for “TGFB1, CED, DPD1, LAP, TGFB, TGFbeta”: transforming growth factor, beta 1 Description for “TGFB2, MGC116892, TGF-beta2”: transforming growth factor, beta 2 Description for “TGFB3, ARVD, FLJ16571, TGF-beta3”: transforming growth factor, beta 3
- IL1B: symbol qual_IL1B; KEGG hsa:3553; GeneID 3553; OMIM:147720; Ensembl ENSG00000125538; UniProt P01584 IL1B; hgnc HGNC:5992. Original Kegg Entry Description for “IL1B, IL-1, IL1-BETA, IL1F2”: interleukin 1, beta
- CSF3: symbol qual_CSF3; KEGG hsa:1440; GeneID 1440; OMIM:138970; Ensembl ENSG00000108342; UniProt P09919 CSF3; UniProt Q8N4W3; UniProt Q6FH65; UniProt A8MXR7 CSF3. Original Kegg Entry Description for “CSF3, C17orf33, CSF3OS, GCSF, MGC45931, G-CSF”: colony stimulating factor 3 (granulocyte)
- IL8: symbol qual_IL8; KEGG hsa:3576; GeneID 3576; OMIM:146930; Ensembl ENSG00000169429; UniProt P10145 CXCL8; hgnc HGNC:6025. Original Kegg Entry Description for “IL8, CXCL8, GCP-1, GCP1, LECT, LUCT, LYNAP, MDNCF, MONAP, NAF, NAP-1, NAP1”: interleukin 8
- KLR: symbol qual_KLR; KEGG hsa:22914; KEGG hsa:3820; GeneID 22914; GeneID 3820; OMIM:611817; OMIM:602890; Ensembl ENSG00000213809; Ensembl ENSG00000111796. Original Kegg Entry Description for “KLRK1, CD314, D12S2489E, FLJ17759, FLJ75772, KLR, NKG2-D, NKG2D”: killer cell lectin-like receptor subfamily K, member 1 Description for “KLRB1, CD161, CLEC5B, MGC138614, NKR, NKR-P1, NKR-P1A, NKRP1A, hNKR-P1A”: killer cell lectin-like receptor subfamily B, member 1
- Type II A antigen: symbol qual_Type_II_A_antigen; KEGG G00054; KEGG G00052. Original Kegg Entry Type II A antigen Mass: 1039 (Cer) Type II B antigen Mass: 997.9 (Cer)
- SELP: symbol qual_SELP; KEGG hsa:6403; GeneID 6403; OMIM:173610; Ensembl ENSG00000174175; UniProt P16109 SELP; UniProt Q5R349; UniProt Q6NUL9; hgnc HGNC:10721. Original Kegg Entry Description for “SELP, CD62, CD62P, FLJ45155, GMP140, GRMP, LECAM3, PADGEM, PSEL”: selectin P (granule membrane protein 140kDa, antigen CD62)
- Apoptosis: symbol qual_Apoptosis; KEGG hsa04210; GO:0006915. Original Kegg Entry Apoptosis - Homo sapiens (human)
- Cell adhesion molecules (CAMs): symbol qual_Cell_adhesion_molecules_CAMs; KEGG hsa04514; GO:0050839. Original Kegg Entry Cell adhesion molecules (CAMs) - Homo sapiens (human)

Logical rules
- MET: 
   inputs: HGF (activates)
- MYD88: 
   inputs: TLR9 (activates)
- MYD88: 
   inputs: TLR (activates)
- ICAM1: 
   inputs: ITG (regulates)
- CD40: 
   inputs: CD40LG (regulates)
- ICAM1: 
   inputs: ITG (regulates)

This is Malaria (SBML model, repository biomodels-net/path2models).

Organism: Homo sapiens
Annotated as: KEGG hsa05144

Model of “Malaria” in “Homo sapiens (human)”
Plasmodium protozoa are parasites that account for malaria infection. Sporozoite forms of the parasite are injected by mosquito bites under the skin and are carried to the liver where they develop into the merozoite form. Sporozoite invasion of hepatocytes is mediated by parasite surface protein like CSP. Subsequent infection into red blood cells (RBCs) by merozoites causes malaria disease via aberrant cytokine production and sequestration of parasite-infected red blood cells (pRBCs) to host endothelium. Microvasculature sequestration in the brain brings about cerebral malaria that can results in death or persisting neurological impairment. PfEMP1 has been suggested as the key adhesive molecule of pRBCs.
Original Entry
KGML comment: “Creation date: Mar 8, 2011 10:39:30 +0900 (GMT+09:00)”
KGML version was: 0.71